AMPD1 (HGNC:468)
GO-CAM causal activity model. Organism: Homo sapiens.
Gene products: AMPD1

Activities:
1. activity of AMPD1 [direct assay: PMID 29079593]
   is causally upstream of or within GMP salvage [direct assay: PMID 29079593]